sulfoquinovose monooxygenase component
KEGG ortholog K28637
Symbol: smoA
EC: 1.5.1.42

[Reactions catalysed]
- Reduced FMN + NAD+ <=> FMN + NADH + H+ (R05705)
- 6-Sulfo-alpha-D-quinovose + Reduced FMN + Oxygen <=> 6-Dehydro-D-glucose + FMN + Sulfite + H2O (R13569)
- 6-Sulfo-beta-D-quinovose + Reduced FMN + Oxygen <=> 6-Dehydro-D-glucose + FMN + Sulfite + H2O (R13570)

[Pathways]
- Sulfoquinovose metabolism (map00566)
- Riboflavin metabolism (map00740)
- Metabolic pathways (map01100)

[Modules]
- Sulfoquinovose degradation, sulfoquinovose => glucose (M01051)

[Functional classification]
- Enzymes > 1. Oxidoreductases > 1.5  Acting on the CH-NH group of donors > 1.5.1  With NAD+ or NADP+ as acceptor > 1.5.1.42  FMN reductase (NADH)

[Cross-references]
- COG: COG1853
- GO: 0052874

[References]
- Sharma M et al. Oxidative desulfurization pathway for complete catabolism of sulfoquinovose by bacteria. Proc Natl Acad Sci U S A 119:e2116022119 (2022) doi:10.1073/pnas.2116022119
